MNXR186107: reaction in the MetaNetX namespace

Reaction: a reduced two electron carrier (MNXM36) + 34a-Deoxy-rifamycin W (MNXM730966) = Proansamycin X (MNXM740235) + Acceptor (MNXM8975)
Not balanced or not checked.
Compounds:
- a reduced two electron carrier (MNXM36; metacycM:Donor-H2), H4*, charge 0, SMILES [H][*]([H])([H])[H]
- 34a-Deoxy-rifamycin W (MNXM730966; chebi:34349), C35H45NO10, charge 0, SMILES CC1=C(O)C2=C3C(=O)C=C(NC(=O)/C(C)=C\C=C\[C@H](C)[C@H](O)[C@@H](C)[C@@H](O)[C@@H](C)[C@H](O)[C@H](C)[C@@H](O)[C@@H](C)/C=C(\C)C2=O)C(=O)C3=C1O
- Proansamycin X (MNXM740235; keggC:C12176), C35H47NO10, charge 0, SMILES C/C1=C/C=C/[C@H](C)[C@H](O)[C@@H](C)[C@@H](O)[C@@H](C)[C@H](O)[C@H](C)[C@@H](O)[C@@H](C)/C=C(\C)C(=O)C2=C(O)C(C)C(O)C3=C2C(=O)C=C(NC1=O)C3=O
- Acceptor (MNXM8975; keggC:C00028)

The same reaction in each source database:
- ModelSEED rxn45102: Proansamycin X + Acceptor = 34alpha-deoxy-rifamycin W + Donor-H2
